(8Z,11Z,14Z,17Z,20Z,23Z)-hexacosahexaenoyl-CoA + malonyl-CoA + H(+) = 3-oxo-(10Z,13Z,16Z,19Z,22Z,25Z)-octacosahexaenoyl-CoA + CO2 + CoA
Rhea reaction RHEA:36963

Participants:
- (8Z,11Z,14Z,17Z,20Z,23Z)-hexacosahexaenoyl-CoA [(8Z,11Z,14Z,17Z,20Z,23Z)-hexacosahexaenoyl-CoA(4−)]: CHEBI:74306; formula C47H70N7O17P3S, charge -4; SMILES CC/C=C\C/C=C\C/C=C\C/C=C\C/C=C\C/C=C\CCCCCCC(=O)SCCNC(=O)CCNC(=O)[C@H](O)C(C)(C)COP(=O)([O-])OP(=O)([O-])OC[C@H]1O[C@@H](n2cnc3c(N)ncnc32)[C@H](O)[C@@H]1OP(=O)([O-])[O-]
- malonyl-CoA [malonyl-CoA(5−)]: CHEBI:57384; formula C24H33N7O19P3S, charge -5; SMILES CC(C)(COP(=O)([O-])OP(=O)([O-])OC[C@H]1O[C@@H](n2cnc3c(N)ncnc32)[C@H](O)[C@@H]1OP(=O)([O-])[O-])[C@@H](O)C(=O)NCCC(=O)NCCSC(=O)CC(=O)[O-]
- H(+) [hydron]: CHEBI:15378; formula H, charge 1; SMILES [H+]
- 3-oxo-(10Z,13Z,16Z,19Z,22Z,25Z)-octacosahexaenoyl-CoA [(10Z,13Z,16Z,19Z,22Z,25Z)-3-oxooctacosahexaenoyl-CoA(4−)]: CHEBI:74311; formula C49H72N7O18P3S, charge -4; SMILES CC/C=C\C/C=C\C/C=C\C/C=C\C/C=C\C/C=C\CCCCCCC(=O)CC(=O)SCCNC(=O)CCNC(=O)[C@H](O)C(C)(C)COP(=O)([O-])OP(=O)([O-])OC[C@H]1O[C@@H](n2cnc3c(N)ncnc32)[C@H](O)[C@@H]1OP(=O)([O-])[O-]
- CO2 [carbon dioxide]: CHEBI:16526; formula CO2, charge 0; SMILES O=C=O
- CoA [coenzyme A(4−)]: CHEBI:57287; formula C21H32N7O16P3S, charge -4; SMILES CC(C)(COP(=O)([O-])OP(=O)([O-])OC[C@H]1O[C@@H](n2cnc3c(N)ncnc32)[C@H](O)[C@@H]1OP(=O)([O-])[O-])[C@@H](O)C(=O)NCCC(=O)NCCS
Reaction SMILES (left to right): CC/C=C\C/C=C\C/C=C\C/C=C\C/C=C\C/C=C\CCCCCCC(=O)SCCNC(=O)CCNC(=O)[C@H](O)C(C)(C)COP(=O)([O-])OP(=O)([O-])OC[C@H]1O[C@@H](N2C=NC3=C2N=CN=C3N)[C@H](O)[C@@H]1OP(=O)([O-])[O-].CC(C)(COP(=O)([O-])OP(=O)([O-])OC[C@H]1O[C@@H](N2C=NC3=C2N=CN=C3N)[C@H](O)[C@@H]1OP(=O)([O-])[O-])[C@@H](O)C(=O)NCCC(=O)NCCSC(=O)CC(=O)[O-].[H+]>>CC/C=C\C/C=C\C/C=C\C/C=C\C/C=C\C/C=C\CCCCCCC(=O)CC(=O)SCCNC(=O)CCNC(=O)[C@H](O)C(C)(C)COP(=O)([O-])OP(=O)([O-])OC[C@H]1O[C@@H](N2C=NC3=C2N=CN=C3N)[C@H](O)[C@@H]1OP(=O)([O-])[O-].O=C=O.CC(C)(COP(=O)([O-])OP(=O)([O-])OC[C@H]1O[C@@H](N2C=NC3=C2N=CN=C3N)[C@H](O)[C@@H]1OP(=O)([O-])[O-])[C@@H](O)C(=O)NCCC(=O)NCCS
Status: approved, chemically balanced.
Gene Ontology function: GO:0009922 fatty acid elongase activity
Specific form of: a very-long-chain acyl-CoA + malonyl-CoA + H(+) = a very-long-chain 3-oxoacyl-CoA + CO2 + CoA (RHEA:32727)

Enzymes curated in Swiss-Prot (4 proteins, 4 organisms):
- Homo sapiens (Human): ELOVL4, Very long chain fatty acid elongase 4 (Q9GZR5; physiological direction left-to-right; by similarity)
- Macaca fascicularis (Crab-eating macaque) (Cynomolgus monkey): ELOVL4, Very long chain fatty acid elongase 4 (Q95K73; physiological direction left-to-right; by similarity)
- Macaca mulatta (Rhesus macaque): ELOVL4, Very long chain fatty acid elongase 4 (Q3S8M4; physiological direction left-to-right; by similarity)
- Mus musculus (Mouse): Elovl4, Very long chain fatty acid elongase 4 (Q9EQC4; physiological direction left-to-right; curator inference; PMID:22199362)

Literature: PMID:22158834
